MNXR160690: Photon absorption (500nm-520nm)

Reaction: 23 Excited beta-carotene (MNXM1092597) [side 1] + 2 Zeaxanthin (excited) (MNXM1094436) [side 1] = 25 Photon (500nm-520nm) (MNXM1093985) [side 2] + 23 all-trans-beta-carotene (MNXM1108250) [side 1] + 2 all-trans-zeaxanthin (MNXM1364630) [side 1]
Not balanced or not checked. Transport between compartments.
Compounds:
- Excited beta-carotene (MNXM1092597; biggM:bcaro_exc)
- Zeaxanthin (excited) (MNXM1094436; biggM:zeax_exc)
- Photon (500nm-520nm) (MNXM1093985; biggM:photon510)
- all-trans-beta-carotene (MNXM1108250; chebi:17579), C40H56, charge 0, SMILES CC1=C(/C=C/C(C)=C/C=C/C(C)=C/C=C/C=C(C)/C=C/C=C(C)/C=C/C2=C(C)CCCC2(C)C)C(C)(C)CCC1
- all-trans-zeaxanthin (MNXM1364630; chebi:27547), C40H56O2, charge 0, SMILES CC1=C(/C=C/C(C)=C/C=C/C(C)=C/C=C/C=C(C)/C=C/C=C(C)/C=C/C2=C(C)C[C@@H](O)CC2(C)C)C(C)(C)C[C@H](O)C1

The same reaction in each source database:
- BiGG PHOA510um (Photon absorption (500nm-520nm)): 0.92 Excited beta-carotene [cytosol] + 0.08 Zeaxanthin (excited) [cytosol] = 0.92 Beta-Carotene [cytosol] + 0.08 Zeaxanthin [cytosol] + Photon (500nm-520nm) [extracellular]
